enzacamene
Chironomus riparius, Comparative Toxicogenomics Database, MeSH C038939

Enzacamene results in increased expression of mRNA:
- ECR (PMID 23591065)
